COG subcomplex (COG5, COG6, COG7, COG8)
Homo sapiens, CORUM

The COG complex plays important roles in Golgi structure and function.

Functions: cytoplasm; Golgi organization; vesicle-mediated transport
Cell line: in vitro
Purification: coimmunoprecipitation
Reference: PMID 15047703

Subunits (4):
- COG5 (component of oligomeric golgi complex 5): Conserved oligomeric Golgi complex subunit 5; 1 copies
- COG8 (component of oligomeric golgi complex 8): Conserved oligomeric Golgi complex subunit 8; 1 copies
- COG7 (component of oligomeric golgi complex 7): Conserved oligomeric Golgi complex subunit 7; 1 copies
- COG6 (component of oligomeric golgi complex 6): Conserved oligomeric Golgi complex subunit 6; 1 copies
